Organism: Geobacter sulfurreducens (strain ATCC 51573 / DSM 12127 / PCA)

Sub-pathway: 7,8-dihydroneopterin triphosphate from GTP
Step 1 of 1: GTP cyclohydrolase FolE2, gene folE2 (GSU0484), UniProt Q74FW8, EC 3.5.4.16
  GTP + H2O = 7,8-dihydroneopterin 3'-triphosphate + formate + H(+) [RHEA:17473]
  Function: Converts GTP to 7,8-dihydroneopterin triphosphate.
  Evidence for the pathway: by sequence model

Pathway: 7,8-dihydroneopterin triphosphate biosynthesis (cofactor biosynthesis) in Geobacter sulfurreducens (strain ATCC 51573 / DSM 12127 / PCA).
